Category: secreted
Organism: Homo sapiens
Source: HPA_secretome, locational category of intercellular communication

Members (1667):
1. 2, A1BG, A2M, A2ML1, AADACL2, ABHD15, ABI3BP, ACE, ACE2, ACP3, ACP7, ACR, ADA2, ADAM12, ADAM28, ADAM9, ADAMDEC1, ADAMTS1, ADAMTS10, ADAMTS12, ADAMTS13, ADAMTS14, ADAMTS15, ADAMTS16, ADAMTS17, ADAMTS18, ADAMTS19, ADAMTS2, ADAMTS20, ADAMTS3, ADAMTS4, ADAMTS5, ADAMTS6, ADAMTS7, ADAMTS8, ADAMTS9, ADAMTSL1, ADAMTSL2, ADAMTSL3, ADAMTSL4, ADCK1, ADCYAP1, ADGRB1, ADGRE3, ADGRE5, ADGRF1, ADGRG1, ADIPOQ, ADM, ADM2
2. ADM5, AEBP1, AFM, AFP, AGER, AGGF1, AGRN, AGRP, AGT, AHSG, AIMP1, AKR1B10, ALB, ALKAL1, ALKAL2, AMBN, AMBP, AMELX, AMELY, AMH, AMTN, AMY1A, AMY1B, AMY1C, AMY2A, AMY2B, ANG, ANGPT1, ANGPT2, ANGPT4, ANGPTL1, ANGPTL2, ANGPTL3, ANGPTL4, ANGPTL5, ANGPTL6, ANGPTL7, ANGPTL8, ANKDD1A, ANOS1, ANXA1, ANXA2, AOAH, AOC1, AOC3, APCS, APELA, APLN, APOA1, APOA2
3. APOA4, APOA5, APOB, APOC1, APOC2, APOC3, APOC4, APOD, APOE, APOF, APOH, APOL1, APOL4, APOM, APOO, ARB2A, ARSF, ARSI, ARSJ, ARSK, ART4, ART5, ARTN, ASIP, ASPN, ASTL, ATRN, AVP, AZGP1, AZU1, B3GAT1, BCAN, BCHE, BDNF, BGLAP, BGN, BLTP2, BMP1, BMP10, BMP15, BMP2, BMP3, BMP4, BMP5, BMP6, BMP7, BMP8A, BMP8B, BMPER, BPI
4. BPIFA1, BPIFA2, BPIFA3, BPIFB1, BPIFB4, BPIFC, BRINP2, BRINP3, BSPH1, BTBD17, BTC, BTD, BTN1A1, C14orf93, C15orf61, C16orf89, C17orf67, C17orf99, C1QA, C1QB, C1QC, C1QL1, C1QL2, C1QL3, C1QL4, C1QTNF1, C1QTNF12, C1QTNF2, C1QTNF3, C1QTNF4, C1QTNF5, C1QTNF6, C1QTNF7, C1QTNF8, C1QTNF9, C1QTNF9B, C1R, C1RL, C1S, C1orf54, C2, C22orf15, C2orf66, C2orf69, C3, C3orf33, C4A, C4B, C4BPA, C4BPB
5. C5, C5orf46, C6, C6orf120, C6orf15, C7, C8A, C8B, C8G, C9, C9orf72, CA10, CA11, CA6, CALCA, CALCB, CARTPT, CATSPERG, CBLIF, CBLN1, CBLN2, CBLN3, CBLN4, CCBE1, CCDC112, CCDC126, CCDC134, CCDC3, CCDC70, CCDC80, CCER2, CCK, CCL1, CCL11, CCL13, CCL14, CCL15, CCL16, CCL17, CCL18, CCL19, CCL2, CCL20, CCL21, CCL22, CCL23, CCL24, CCL25, CCL26, CCL27
6. CCL28, CCL3, CCL3L1, CCL4, CCL4L1, CCL5, CCL7, CCL8, CCN1, CCN2, CCN3, CCN4, CCN5, CCN6, CD14, CD163, CD40, CD40LG, CD44, CD55, CD5L, CD6, CDCP2, CDNF, CEACAM16, CELA1, CELA2A, CELA2B, CELA3A, CELA3B, CEMIP, CER1, CES4A, CES5A, CETP, CFB, CFC1, CFC1B, CFD, CFH, CFHR1, CFHR2, CFHR3, CFHR4, CFHR5, CFI, CFP, CGA, CGB1, CGB7
7. CGB8, CGREF1, CHAD, CHADL, CHI3L1, CHI3L2, CHIT1, CHRD, CHRDL1, CHRDL2, CHSY1, CILP, CILP2, CKLF, CLCA1, CLCF1, CLEC11A, CLEC18A, CLEC18B, CLEC18C, CLEC19A, CLEC3B, CLPS, CLPSL1, CLPSL2, CLU, CLUL1, CMA1, CNBD1, CNDP1, CNMD, CNTN2, COCH, COL10A1, COL11A1, COL11A2, COL12A1, COL14A1, COL15A1, COL16A1, COL17A1, COL18A1, COL19A1, COL1A1, COL1A2, COL20A1, COL21A1, COL22A1, COL24A1, COL26A1
8. COL27A1, COL28A1, COL2A1, COL3A1, COL4A1, COL4A2, COL4A3, COL4A4, COL4A5, COL4A6, COL5A1, COL5A2, COL5A3, COL6A1, COL6A2, COL6A3, COL6A6, COL7A1, COL8A1, COL8A2, COL9A1, COL9A2, COL9A3, COLEC10, COLEC11, COLQ, COMP, COPA, CORT, CP, CPA1, CPA2, CPA3, CPA4, CPA5, CPA6, CPAMD8, CPB1, CPB2, CPN1, CPN2, CPQ, CPXM1, CPXM2, CPZ, CREG1, CREG2, CRELD2, CRH, CRHBP
9. CRHR2, CRIPTO, CRISP1, CRISP2, CRISP3, CRISPLD1, CRISPLD2, CRLF1, CRP, CRTAC1, CRTAP, CSF1, CSF2, CSF2RA, CSF3, CSH1, CSH2, CSHL1, CSN1S1, CSN2, CSN3, CST1, CST11, CST2, CST3, CST4, CST5, CST6, CST7, CST8, CST9, CST9L, CSTL1, CT55, CTF1, CTHRC1, CTRB1, CTRB2, CTRC, CTRL, CTSB, CTSD, CTSW, CUTA, CX3CL1, CXCL1, CXCL10, CXCL11, CXCL12, CXCL13
10. CXCL14, CXCL16, CXCL17, CXCL2, CXCL3, CXCL5, CXCL6, CXCL8, CXCL9, CYB5D2, CYTL1, DAND5, DCD, DCN, DEFA4, DEFA5, DEFA6, DEFB1, DEFB103B, DEFB104A, DEFB105A, DEFB106B, DEFB107B, DEFB108B, DEFB110, DEFB112, DEFB113, DEFB114, DEFB115, DEFB116, DEFB118, DEFB119, DEFB121, DEFB123, DEFB124, DEFB125, DEFB126, DEFB127, DEFB128, DEFB129, DEFB130A, DEFB130B, DEFB131A, DEFB131B, DEFB132, DEFB133, DEFB134, DEFB135, DEFB136, DEFB4A
11. DHH, DHRS13, DHRS4L2, DHRS7C, DHRSX, DIPK2A, DIPK2B, DKK1, DKK2, DKK3, DKK4, DKKL1, DMBT1, DMKN, DMP1, DNASE1, DNASE1L2, DNASE1L3, DPP4, DPT, DRAXIN, DSPP, EBI3, ECM1, ECM2, ECRG4, EDDM3A, EDDM3B, EDIL3, EDN1, EDN2, EDN3, EFEMP1, EFEMP2, EFNA1, EFNA4, EGFL6, EGFL7, EGFL8, EGFLAM, EGFR, ELANE, ELN, ELSPBP1, EMC10, EMID1, EMILIN1, EMILIN2, EMILIN3, ENAM
12. ENDOD1, ENDOU, ENHO, ENPP1, ENPP3, ENTPD5, ENTPD6, EPCIP, EPGN, EPO, EPPIN, EPYC, ERAP1, ERAP2, ERBB3, EREG, ERFE, ERVMER34-1, ESM1, EYS, F10, F11, F12, F13A1, F13B, F2, F3, F5, F7, F8, F9, FAM131A, FAM177A1, FAM180A, FAM20A, FAM20C, FAM24A, FAM3A, FAM3B, FAM3C, FAM3D, FAP, FAS, FASLG, FBLN1, FBLN2, FBLN5, FBLN7, FBN1, FBN2
13. FBN3, FCER2, FCGR3A, FCGR3B, FCMR, FCN1, FCN2, FCN3, FCRL5, FDCSP, FETUB, FGA, FGB, FGF1, FGF10, FGF16, FGF17, FGF18, FGF19, FGF2, FGF20, FGF21, FGF22, FGF23, FGF3, FGF4, FGF5, FGF6, FGF7, FGF8, FGF9, FGFBP1, FGFBP2, FGFBP3, FGFR2, FGG, FGL1, FGL2, FLT1, FLT4, FMOD, FN1, FNDC1, FNDC7, FOLR1, FOLR2, FOLR3, FREM1, FREM3, FREY1
14. FRZB, FSHB, FST, FSTL1, FSTL3, FSTL4, FSTL5, FTCDNL1, FUCA2, GAL, GALP, GAS6, GASK1A, GAST, GATD1, GC, GCG, GDF1, GDF10, GDF11, GDF15, GDF2, GDF3, GDF5, GDF6, GDF7, GDF9, GDNF, GFOD1, GFOD2, GH1, GH2, GHR, GHRH, GHRL, GIP, GKN1, GKN2, GLB1L, GLB1L2, GLDN, GLIPR1L1, GLT1D1, GLTPD2, GNLY, GNRH1, GNRH2, GPHA2, GPHB5, GPI
15. GPLD1, GPR15LG, GPX3, GPX5, GPX6, GPX7, GREM1, GREM2, GRN, GRP, GSN, GUCA2A, GUCA2B, GZMA, GZMB, GZMH, GZMK, GZMM, HABP2, HAMP, HAPLN1, HAPLN2, HAPLN3, HAPLN4, HBEGF, HCRT, HGF, HGFAC, HHIP, HHIPL1, HHIPL2, HHLA1, HLA-G, HMCN1, HMCN2, HMSD, HP, HPR, HPSE, HPSE2, HPX, HRG, HSD11B1L, HSPG2, HTN1, HTN3, HTRA1, HTRA3, HTRA4, HYAL1
16. HYAL3, IAPP, IBSP, IFNA10, IFNA13, IFNA14, IFNA16, IFNA17, IFNA2, IFNA21, IFNA4, IFNA5, IFNA6, IFNA7, IFNA8, IFNAR2, IFNB1, IFNE, IFNG, IFNK, IFNL1, IFNL2, IFNL3, IFNW1, IGF1, IGF2, IGFALS, IGFBP1, IGFBP2, IGFBP3, IGFBP4, IGFBP5, IGFBP6, IGFBP7, IGFBPL1, IGFL1, IGFL2, IGFL3, IGFL4, IGHV4-38-2, IGIP, IGLL1, IGLL5, IGLON5, IGSF10, IHH, IL10, IL11, IL12A, IL12B
17. IL13, IL15, IL15RA, IL16, IL17A, IL17B, IL17C, IL17D, IL17F, IL17RA, IL18, IL18BP, IL19, IL1A, IL1B, IL1F10, IL1R1, IL1R2, IL1RAP, IL1RL1, IL1RN, IL2, IL20, IL21, IL22, IL22RA2, IL23A, IL24, IL25, IL26, IL27, IL3, IL31, IL32, IL33, IL34, IL36A, IL36B, IL36G, IL36RN, IL37, IL4, IL4I1, IL4R, IL5, IL6, IL6ST, IL7, IL9, IMPG1
18. INHA, INHBA, INHBB, INHBC, INHBE, INS, INS-IGF2, INSL3, INSL4, INSL5, INSL6, IRX2-DT, ISG15, ISLR, ISM1, ISM2, ITGBL1, ITIH1, ITIH2, ITIH3, ITIH4, ITIH6, ITLN1, ITLN2, IZUMO4, JAM3, JCHAIN, KAZALD1, KCNJ5-AS1, KERA, KIAA0319, KISS1, KL, KLK1, KLK10, KLK11, KLK12, KLK13, KLK14, KLK15, KLK2, KLK3, KLK4, KLK5, KLK6, KLK7, KLK8, KLK9, KLKB1, KNG1
19. KRTDAP, LACRT, LAD1, LAG3, LAIR2, LALBA, LAMA1, LAMA2, LAMA3, LAMA4, LAMA5, LAMB1, LAMB2, LAMB3, LAMB4, LAMC1, LAMC2, LAMC3, LAS2, LBP, LCAT, LCN1, LCN10, LCN12, LCN15, LCN2, LCN6, LCN8, LCN9, LDLRAD2, LEAP2, LECT2, LEFTY1, LEFTY2, LEG1, LEP, LEPR, LGALS1, LGALS3, LGALS3BP, LGALS9, LGI1, LGI2, LGI3, LGI4, LHB, LIF, LILRA2, LILRA5, LIPC
20. LIPF, LIPG, LIPH, LIPI, LIPK, LIPM, LIPN, LOX, LOXL1, LOXL2, LOXL3, LOXL4, LPA, LPL, LPO, LRCH3, LRCOL1, LRG1, LRP8, LRRC17, LTA, LTBP1, LTBP2, LTBP3, LTBP4, LTF, LUM, LUZP2, LY6G5B, LY6G5C, LY6K, LY86, LY96, LYG1, LYG2, LYPD6, LYPD8, LYZ, LYZL1, LYZL2, LYZL4, LYZL6, MAMDC2, MAN2B2, MASP1, MASP2, MATN1, MATN2, MATN3, MATN4
21. MBL2, MDK, MEGF6, MEI1, MENT, MEP1B, MEPE, MET, METRN, METRNL, METTL24, METTL9, MFAP2, MFAP4, MFAP5, MFGE8, MGAT4A, MGP, MIA, MIF, MLN, MMP1, MMP10, MMP11, MMP12, MMP13, MMP16, MMP17, MMP19, MMP2, MMP20, MMP21, MMP24, MMP25, MMP26, MMP28, MMP3, MMP7, MMP8, MMP9, MMRN1, MMRN2, MSMB, MSMP, MSTN, MTCL2, MTRNR2L1, MTRNR2L10, MTRNR2L11, MTRNR2L12
22. MTRNR2L13, MTRNR2L3, MTRNR2L4, MTRNR2L5, MTRNR2L6, MTRNR2L7, MTRNR2L8, MUC1, MUC13, MUC16, MUC20, MUC4, MUC5AC, MUC5B, MUC6, MUC7, MUCL1, MXRA5, MXRA7, MYDGF, MYOC, MZB1, NAMPT, NAPSA, NAXE, NBL1, NCAN, NDNF, NDP, NECTIN1, NECTIN4, NELL1, NELL2, NENF, NGF, NHLRC3, NICOL1, NID1, NID2, NMB, NMS, NMU, NODAL, NOG, NOTCH2NLA, NOTUM, NPB, NPC2, NPFF, NPNT
23. NPPA, NPPB, NPPC, NPS, NPTX1, NPTX2, NPVF, NPW, NPY, NRG1, NRG2, NRG3, NRG4, NRN1L, NRP1, NRP2, NRTN, NT5DC3, NTF3, NTF4, NTN1, NTN3, NTN4, NTN5, NTS, NUCB1, NXPE3, NXPE4, NXPH1, NXPH2, NXPH3, NXPH4, OAF, OBP2A, OBP2B, OC90, ODAPH, OGN, OIT3, OLFM1, OLFM2, OLFM3, OLFM4, OLFML1, OLFML2A, OLFML2B, OLFML3, OMD, OOSP2, OPRPN
24. OPTC, ORM1, ORM2, OSM, OSTN, OTOA, OTOG, OTOL1, OTOR, OTOS, OVCH1, OXT, P4HB, PAEP, PAM, PAMR1, PAPLN, PAPPA, PAPPA2, PATE1, PATE2, PATE3, PATE4, PCDH12, PCDHA1, PCDHA10, PCOLCE, PCOLCE2, PCSK1, PCSK1N, PCSK2, PCSK5, PCSK6, PCSK9, PCYOX1L, PDCD1LG2, PDGFA, PDGFB, PDGFC, PDGFD, PDGFRL, PDYN, PEBP4, PENK, PF4, PF4V1, PGA3, PGA4, PGA5, PGC
25. PGF, PGLYRP1, PGLYRP2, PGLYRP3, PGLYRP4, PI15, PI16, PI3, PIBF1, PILRA, PINLYP, PIP, PKDCC, PLA1A, PLA2G10, PLA2G12A, PLA2G12B, PLA2G1B, PLA2G2A, PLA2G2C, PLA2G2D, PLA2G2E, PLA2G3, PLA2G5, PLA2G7, PLA2R1, PLAC1, PLAC9, PLAT, PLAU, PLG, PLGLB1, PLOD3, PLTP, PM20D1, PMCH, PNLIP, PNLIPRP1, PNLIPRP3, PNOC, PODN, PODNL1, POMC, PON1, PON2, PON3, POSTN, PPBP, PPIA, PPIB
26. PPY, PRADC1, PRAP1, PRB2, PRB3, PRELP, PRG3, PRG4, PRH2, PRL, PRLH, PROC, PROK1, PROK2, PROS1, PROZ, PRR27, PRR4, PRSS1, PRSS12, PRSS16, PRSS2, PRSS22, PRSS23, PRSS27, PRSS3, PRSS33, PRSS35, PRSS36, PRSS37, PRSS38, PRSS42P, PRSS48, PRSS50, PRSS51, PRSS53, PRSS54, PRSS57, PRSS58, PRSS8, PRTN3, PSAPL1, PSG1, PSG11, PSG2, PSG3, PSG4, PSG5, PSG6, PSG8
27. PSG9, PSORS1C2, PSPN, PTEN, PTGDS, PTH, PTH2, PTHLH, PTK7, PTN, PTPRS, PTPRZ1, PTX3, PTX4, PVR, PXDN, PYY, PZP, QPCT, QRFP, QSOX1, R3HDML, RAET1G, RARRES2, RBP3, RBP4, REG1A, REG1B, REG3A, REG3G, REG4, RELN, REN, RETN, RETNLB, RGMA, RLN1, RLN2, RLN3, RNASE1, RNASE10, RNASE11, RNASE12, RNASE13, RNASE2, RNASE3, RNASE4, RNASE6, RNASE7, RNASE8
28. RNASE9, RNASET2, RNLS, RNPEP, RPTN, RS1, RSPO1, RSPO2, RSPO3, RSPO4, RSPRY1, RTBDN, S100A12, S100A13, S100A7, S100A8, S100A9, SAA1, SAA2, SAA4, SBSN, SBSPON, SCG2, SCG3, SCG5, SCGB1A1, SCGB1C1, SCGB1C2, SCGB1D1, SCGB1D2, SCGB1D4, SCGB2A1, SCGB2A2, SCGB2B2, SCGB3A1, SCGB3A2, SCPEP1, SCRG1, SCT, SCUBE1, SCUBE2, SCUBE3, SDC1, SDC4, SECTM1, SELENOP, SEMA3A, SEMA3B, SEMA3C, SEMA3D
29. SEMA3E, SEMA3F, SEMA3G, SEMG1, SEMG2, SERPINA1, SERPINA10, SERPINA11, SERPINA12, SERPINA3, SERPINA4, SERPINA5, SERPINA6, SERPINA7, SERPINA9, SERPINC1, SERPIND1, SERPINE1, SERPINE2, SERPINE3, SERPINF1, SERPINF2, SERPING1, SERPINI1, SERPINI2, SFN, SFRP1, SFRP2, SFRP4, SFRP5, SFTA2, SFTA3, SFTPA1, SFTPA2, SFTPB, SFTPC, SFTPD, SHBG, SHE, SIRPD, SLAMF1, SLIT1, SLIT2, SLIT3, SLITRK1, SLPI, SLURP1, SLURP2, SMIM43, SMOC1
30. SMOC2, SMPD1, SMPDL3A, SMPDL3B, SMR3A, SMR3B, SNED1, SOD3, SORL1, SOST, SOSTDC1, SPACA3, SPACA5B, SPACA7, SPAG11A, SPAG11B, SPARC, SPARCL1, SPATA20, SPINK1, SPINK13, SPINK14, SPINK2, SPINK4, SPINK5, SPINK6, SPINK7, SPINK8, SPINK9, SPINT1, SPINT3, SPINT4, SPMIP8, SPOCK1, SPOCK2, SPOCK3, SPON1, SPON2, SPP1, SPP2, SPRING1, SPX, SRPX, SRPX2, SSC4D, SSC5D, SST, ST6GAL1, STATH, STC1
31. STC2, SVBP, TAC1, TAC3, TAC4, TAFA1, TAFA3, TAFA4, TAFA5, TBL2, TCN1, TCN2, TECTA, TECTB, TEK, TENT5B, TEX101, TEX264, TF, TFF1, TFF2, TFPI, TFPI2, TFRC, TG, TGFA, TGFB1, TGFB2, TGFB3, TGFBI, TGFBR3, THBS1, THBS2, THBS3, THBS4, THEM6, THNSL2, THPO, THSD4, THSD7A, TIMP1, TIMP2, TIMP3, TIMP4, TINAG, TINAGL1, TLL1, TLL2, TMEFF2, TNC
32. TNF, TNFAIP6, TNFRSF11B, TNFRSF18, TNFRSF1A, TNFRSF1B, TNFRSF25, TNFRSF6B, TNFSF10, TNFSF11, TNFSF12, TNFSF13, TNFSF13B, TNFSF14, TNFSF15, TNN, TNR, TNXB, TOR2A, TPSAB1, TPSB2, TREML4, TRH, TSHB, TSKU, TSLP, TSPEAR, TTC9B, TTR, TUFT1, TULP2, TULP3, TWSG1, TXNDC16, UCMA, UCN, UCN2, UCN3, ULBP2, UMOD, UQCC6, UTS2, UTS2B, VASH1, VASH2, VASN, VCAN, VEGFA, VEGFB, VEGFC
33. VEGFD, VGF, VIP, VIT, VMO1, VSTM1, VSTM2A, VSTM2L, VSTM4, VTN, VWA1, VWA2, VWA3A, VWA5B1, VWA7, VWC2, VWC2L, VWCE, VWDE, VWF, WDR25, WFDC1, WFDC10A, WFDC10B, WFDC11, WFDC12, WFDC13, WFDC2, WFDC3, WFDC5, WFDC6, WFDC8, WFDC9, WFIKKN1, WFIKKN2, WIF1, WNT1, WNT10A, WNT10B, WNT11, WNT16, WNT2, WNT2B, WNT3, WNT3A, WNT4, WNT5A, WNT5B, WNT6, WNT7A
34. WNT7B, WNT8A, WNT8B, WNT9A, WNT9B, XCL1, XCL2, XYLT1, XYLT2, ZG16, ZG16B, ZP1, ZP2, ZP3, ZP4, ZPBP, ZPBP2